Caption: Strategy for modular engineering of sesquiterpenoid production in R. capsulatus. (A) The intrinsic terpene biosynthesis of R. capsulatus (black arrows) and implementation of recombinant terpene biosynthetic steps (gray arrows) is shown, schematically grouped in modules: The native DXP module, including the formation of name-giving DXP, synthesizes C5 building blocks IPP, and DMAPP from pyruvate and GAP. IPP and DMAPP are further naturally converted to elongated prenyl phosphates yielding GPP, FPP, and GGPP, and the latter represents the substrate for the formation of specific C40 carotenoid scaffolds of R. capsulatus. Recombinant sesquiterpenoid biosynthesis can be installed by conversion of FPP via respective terpene synthases (TPS) such as the patchoulol or valencene synthase. To increase the synthesis of plant sesquiterpenoids, the MVA pathway, including the formation of name-giving MVA, can be recruited as additional C5 building module. Here, R. capsulatus intrinsically uses acetyl-CoA to provide acetoacetyl-CoA, which can be converted to IPP/DMAPP by heterologous enzymes (of Paracoccus zeaxanthinifaciens). In addition, the DXP as well as the prenyl phosphate modules can be tuned by overexpression of typical bottleneck enzymes DxS, Idi and IspA (highlighted in blue). (B) Schematic representation of the plasmid system for the modular Pnif-based co-expression of ispA, dxs, idi and/or the MVA gene cluster along with the TPS genes. Length of genes is indicated in kilo base pairs (kb). (C) Engineering of the R. capsulatus chromosome by integration of the MVA gene cluster in place of the nifHDK operon under control of Pnif. See list of abbreviations.
Paper: Engineered Rhodobacter capsulatus as a Phototrophic Platform Organism for the Synthesis of Plant Sesquiterpenoids. Katrin Troost, et al. Front Microbiol. 2019;10:1998. PMC6742980, F1
Pathway figure: Strategy for modular engineering of sesquiterpenoid production in R
